ADGRL3
Class: G protein-coupled receptor
Family: Adhesion Class GPCRs
Genes: human ADGRL3; mouse Adgrl3; rat Adgrl3

Ligands:
Endogenous: FLRT3 [Flrt3] (agonist, full agonist; pKd 7.8; rat; PMID 22405201)
α-latrotoxin (agonist; rat; PMID 8798521)